# Exodeoxyribonuclease V complex
Organism: Escherichia coli K-12
Complex Portal accession: CPX-2197
Also called: RecB-RecC-RecD complex; RecBCD complex
Assembly: Heterotrimer

An exonuclease complex essential in DNA double-strand break repair by homologous recombination. It catalyzes the unwinding of double-stranded DNA at DNA damage sites and cleaves the resulting single-stranded DNA (through recB activity). This process is ATP-hydrolysis-dependent which is provided by the ATPase activity of recD. The two helicases act with opposite polarity: recB is an SF1A enzyme with a 3'-5' polarity and recD an SF1B enzyme with a 5'-3' polarity. They cooperate to unwind DNA in a highly processive manner where the DNA gets unwound in the recB-recC interface with the 5' single-stranded (ss)DNA single-strand fed into the recD subunit and the 3'ssDNA remaining in the recB-recC dimer. The nuclease activity of the recB subunit might be regulated by the recD protein.

Properties: recB and recC are highly intertwined in the heterotrimeric structure while recD is attached to the edge of the heterodimer. recB also has nuclease activity while recD has ATPase activity and has two ATPase domains. Subunits recB and recC directly bind to the broken DNA end and initate partial DNA unwinding. The 3'-ssDNA is fed into the tunnel formed by recB helicase and N-terminal region of recC, whereas the 5'-ssDNA enters the tunnel formed by recD and the C-terminal region of recC.

Gene Ontology: exodeoxyribonuclease V complex (GO:0009338); damaged DNA binding (GO:0003684); exodeoxyribonuclease V activity (GO:0008854); double-stranded DNA helicase activity (GO:0036121); ATP binding (GO:0005524); recombinational repair (GO:0000725)

Components:
recD (RecBCD enzyme subunit RecD, UniProt P04993), 1 copy
recC (RecBCD enzyme subunit RecC, UniProt P07648), 1 copy
recB (RecBCD enzyme subunit RecB, UniProt P08394), 1 copy

EC: 3.1.11.5
PDB structures: 1w36, 3k70, 6t2u
EMDB maps: EMD-10369
ChEMBL targets: CHEMBL2095232
Evidence: physical interaction evidence used in manual assertion (ECO:0000353); intact:EBI-8038391
References: PMID 15538360, PMID 18668125